Koduru2022 - Lactobacillus casei LC5 (BioModels MODEL2210190003): Butanoate metabolism
Organism: Lacticaseibacillus casei
10 reactions and 10 genes.

1. 3-methylbutanol dehydrogenase (ALCD3MB), EC 1.1.1.1
   3-methylbutanal + H+ + NADH <-> 3-methylbutanol + NAD+  (cytosol)
   Genes: COBRAProtein30

2. 2-aceto-2-hydroxybutanoate synthase (ACHBS), EC 2.2.1.6
   2-Oxobutanoate + H+ + Pyruvate -> (S)-2-Aceto-2-hydroxybutanoate + CO2  (cytosol)
   Genes: COBRAProtein48

3. 2 methylbutanoyl p acyl kinase (ACKILE), EC 2.7.2.1
   2 methylbutanoyl p + ADP -> 2-methyl butanoic acid + ATP  (cytosol)
   Genes: COBRAProtein49

4. isovaleryl p acyl kinase (ACKLEU), EC 2.7.2.1
   ADP + Isovaleryl phosphate -> 3-methylbutanoic acid + ATP  (cytosol)
   Genes: COBRAProtein49

5. isobutyryl p acyl kinase (ACKVAL), EC 2.7.2.1
   ADP + isobutyryl_phosphate -> 2-methylpropanoic acid + ATP  (cytosol)
   Genes: COBRAProtein49

6. acetolactate decarboxylase (ACLDC), EC 4.1.1.5
   (S)-2-Acetolactate + H+ -> (R)-Acetoin + CO2  (cytosol)
   Genes: COBRAProtein51

7. acetoin dehydrogenase complex, E1 component, beta subunit (ACNDHE1B), EC 2.3.1.190
   (R)-Acetoin + CoA + NAD+ -> Acetaldehyde + Acetyl-CoA + H+ + NADH  (cytosol)
   Genes: COBRAProtein53 and COBRAProtein52 and COBRAProtein54 and COBRAProtein55

8. R R butanediol dehydrogenase (BTDD-RR)
   (R,R)-2,3-Butanediol + NAD+ <-> (R)-Acetoin + H+ + NADH  (cytosol)
   Genes: COBRAProtein636

9. alcohol dehydrogenase (2-Methylbutanol) (ALCD2MB), EC 1.1.1.1
   2-methylbutanol + NAD+ <-> 2-Methylbutanal + H+ + NADH  (cytosol)
   Genes: COBRAProtein40

10. butyraldehyde:NAD+ oxidoreductase (CoA-acetylating) (BUTALD), EC 1.2.1.10
   Butanoyl-CoA + H+ + NADH <-> Butanal + CoA + NAD+  (cytosol)
   Genes: COBRAProtein40